Caption: Pathway diagram of significantly elevated bacterial enzymes involved in propionate synthesis in the Oat1 KO microbiome. The KEGG pathway: ko00640 (Propanoate metabolism) was plotted with the results of the DESEQ2 analysis. Red highlights indicate one or more significantly elevated enzymes (adj. p-value < 0.05) in the Oat1 KO gut bacteria for an enzymatic step. Thickness of the highlight indicates Log2 fold-change. The conversion of succinate to propionate appears to be the highly enriched, with each step of the pathway greatly enriched (Log2FC > 4, adj. p-value < 0.05). Minor propionate synthesis pathways, via 1,2-propanediol are also significantly enriched
Paper: A Kidney-Microbiome Short- and Medium-Chain Fatty Acid Loop Mediated by OAT1: Implications for the Remote Sensing and Signaling Theory. Vladimir S. Ermakov, et al. Int J Mol Sci. 2026 Jun;27(11). PMC13256653, F2
Pathway figure: Pathway diagram of significantly elevated bacterial enzymes involved in propionate synthesis in the Oat1 KO microbiome
